Organism: Homo sapiens

Steps in order:

Step 1: L-homocysteine + L-serine → L-cystathionine + H2O
Inputs: ser + L-homocysteine
Outputs: L-cystathionine + H2O
Compartment: cytosol
Catalysed by: Cystathionine beta-synthase (CBS) [cytoplasm] (EC 4.2.1.22)
Leads to: step 2

Step 2: L-cystathionine + H2O → ammonia + 2-oxobutanoate + L-cysteine + H+
Inputs: L-cystathionine + H2O
Outputs: ammonia + cys + H+ + 2-oxobutanoate
Compartment: cytosol
Catalysed by: Cystathionine gamma-lyase (CTH) (EC 4.4.1.1)

Members (2): CBS, CTH

These steps make up the pathway: cysteine biosynthesis/homocysteine degradation
HumanCyc (Pathway Commons 12) HOMOCYSDEGR-PWY